# IMP:NAD+ oxidoreductase
KEGG reaction R01130

## Equation
IMP + NAD+ + H2O <=> Xanthosine 5'-phosphate + NADH + H+

## Compounds
* H2O (C00001, H2O)
* NAD+ (C00003, C21H28N7O14P2)
* NADH (C00004, C21H29N7O14P2)
* H+ (C00080, H)
* IMP (C00130, C10H13N4O8P)
* Xanthosine 5'-phosphate (C00655, C10H13N4O9P)

## Substrate-product pairs
* NAD+ / NADH (RC00001)
* IMP / Xanthosine 5'-phosphate (RC00143)

## Pathways
* Purine metabolism (map00230)
* Metabolic pathways (map01100)
* Biosynthesis of secondary metabolites (map01110)
* Nucleotide metabolism (map01232)

## Modules
* Guanine ribonucleotide biosynthesis, IMP => GDP,GTP (M00050)

## Enzymes
* 1.2.1.15 malonate-semialdehyde dehydrogenase (EC 1.1.1.205)

## Orthologs
* IMP dehydrogenase (IMPDH, guaB, K00088): human IMPDH1, IMPDH2; budding yeast IMD2, IMD3, IMD4; Arabidopsis AT1G16350, AT1G79470; E. coli guaB

## Cross-references
* RHEA: 11711
